MAP7D1 (MAP7 domain containing 1)
Signalling relations curated in SPIKE. Organism: Homo sapiens.

- Interacts with: ATN1 (Y2H) [PMID 16713569, 17145710]; VOPP1 (Y2H) [PMID 16169070]; COPS6 (Y2H) [PMID 16169070, 17145710]; APOA1 (Y2H) [PMID 17145710]